Regulon: XylR regulon
Organism: Bifidobacterium longum NCC2705
Source: RegPrecise 3
Regulator type: Transcription factor
Size: 3 genes in 3 operons
Method: comparative genomics reconstruction; positions are relative to the first gene's start codon
Biological process: Xylose utilization
Effector: Xylose
Regulator family: ROK
Regulator locus tag: BL1710
Regulog: XylR - Bifidobacteriaceae

Regulated operons:
Operon xylA
  Sites: ATTAATTCAATCATTTGACAAAC at -89 (score 4.8); CTTAGTTCGTTCGTTTTATTATT at -67 (score 5)
  xylA (BL1704): Xylose isomerase (EC 5.3.1.5)
Operon xylB
  Site: TATAGTTTAATCGTCTAACTTAT at -75 (score 5.5)
  xylB (BL1709): Xylulose kinase (EC 2.7.1.17)
Operon xylR
  Site: ATAAGTTAGACGATTAAACTATA at -167 (score 5.5)
  xylR (BL1710): Xylose repressor XylR, ROK family
